Events in order:
1. Molecular initiating event: Inhibition of N-linked glycosylation [molecular level]
2. Key event: Increase, Liver steatosis [organ level]
3. Key event: Accumulation of misfolded proteins [cellular level]
4. Key event: Unfolded Protein Response [molecular level]
5. Key event: Apoptosis [cellular level]
6. Key event: Activation, Stellate cell [cellular level]
7. Adverse outcome: Liver Injury [organ level]

Causal links:
- Inhibition of N-linked glycosylation -> Accumulation of misfolded proteins (adjacent)
- Accumulation of misfolded proteins -> Unfolded Protein Response (adjacent)
- Unfolded Protein Response -> Apoptosis (adjacent)
- Apoptosis -> Activation, Stellate cell (adjacent)
- Apoptosis -> Liver Injury (adjacent)
- Activation, Stellate cell -> Liver Injury (adjacent)

Name: Inhibition of N-linked glycosylation leads to liver injury
Adverse outcome pathway 285, AOP-Wiki

Abstract:
The Endoplasmic Reticulum (ER) is responsible for protein synthesis and folding making it the main target for the unfolded protein response (UPR). Cell stress can induce an increase in misfolded proteins that lead to the activation of the UPR through upregulation of sensors, transcription factors and downstream targets to recover homeostasis and control the levels of unfolded proteins in the ER. This adverse outcome pathway (AOP) outlines the way in which inhibition of N-linked glycosylation activates and disrupts the UPR leading to livery injury. It will provide more in depth knowledge on the thresholds involved during the UPR for the maintenance of homeostasis and the induction of the adverse outcome on the target organ of the Liver.
All newly synthesized proteins undergo glycosylation before they are folded in the ER. Any misfolding of proteins is resolved by the ER- associated degradation (ERAD) that recognizes and clears misfolded proteins from the ER. This quality control of protein folding is glycosylation directed. Misfolded proteins that are not N-linked glycosylated fail to be recognized by the ERAD.
The molecular initiating event for this AOP is the inhibition of N-linked glycosylation. This can be achieved through directly inhibiting either the biosynthesis or the processing of N-linked oligosaccharide chains. Enzymes that synthesize N-linked oligosaccharide chain are often targets for inhibition of glycosylation. Unglycosylated misfolded proteins are unable to be recognized or cleared by the ERAD thus leading to key event 1, a buildup of misfolded proteins. This accumulation activates sensors and triggers key event 2: the (UPR).
Whilst the UPR is in place to maintain homeostasis and resolve the buildup of misfolded proteins in the ER. The activation of the UPR coupled with an inability to resolve the buildup of misfolded protein, through compromised ERAD clearance, leads to key event 3: apoptosis of hepatocytes, triggered by UPR downstream target CHOP. This in turn will lead to the adverse outcome: Liver Injury.